dTDP-β-L-olivose biosynthesis

Organisms with evidence: Escherichia coli str. K-12 substr. MG1655, Saccharopolyspora spinosa, Haloferax volcanii, Streptomyces antibioticus, Saccharopolyspora erythraea NRRL 2338, Escherichia coli, Streptomyces sp. KCTC 0041BP, Aneurinibacillus thermoaerophilus, Streptomyces venezuelae, Actinoalloteichus caeruleus, Streptomyces argillaceus, Streptomyces ravidus, Streptomyces fradiae, Streptomyces peucetius subsp. caesius, Sulfurisphaera tokodaii, Micromonospora megalomicea, Streptomyces venezuelae ATCC 10712, Amycolatopsis orientalis
Source: MetaCyc
The source copy stores no step order; order and directions below are inferred from shared metabolites.

Identifier: PWY-6974
Synonyms: dTDP-β-L-olivose biosynthesis
Pathway class: dTDP-sugar Biosynthesis
Part of: superpathway of dTDP-glucose-derived antibiotic building blocks biosynthesis
Expected taxonomic range: Bacteria
Key reactions: dTDP-4,6-dihydroxy-2-methyloxan-3-one 4-ketoreductase

Reaction steps:
1. dTTP + α-D-glucopyranose 1-phosphate + H+ => dTDP-α-D-glucose + diphosphate (EC 2.7.7.24; DTDPGLUCOSEPP-RXN)
   enzyme: dTDP-glucose pyrophosphorylase [Escherichia coli], encoded by rffH (b3789); located in cytosol
   enzyme: glucose-1-phosphate thymidylyltransferase [Saccharopolyspora spinosa], encoded by gtt (Q93EK1)
   enzyme: glucose-1-phosphate thymidylyltransferase [Haloferax volcanii], encoded by agl11 (HVO_2057)
   enzyme: glucose-1-phosphate thymidylyltransferase [Streptomyces antibioticus], encoded by oleS (Q9RR29)
   enzyme: glucose-1-phosphate thymidylyltransferase [Saccharopolyspora erythraea], encoded by rfbA (A4FPS2)
   enzyme: glucose-1-phosphate thymidylyltransferase [Escherichia coli], encoded by rmlA (Q6E7F3)
   enzyme: glucose-1-phosphate thymidylyltransferase [Streptomyces sp. KCTC 0041BP], encoded by gerD (Q331R2)
   enzyme: glucose-1-phosphate thymidylyltransferase [Aneurinibacillus thermoaerophilus], encoded by rmlA (Q6T1W3)
   enzyme: glucose-1-phosphate thymidylyltransferase [Streptomyces venezuelae], encoded by desIII (Q9ZGH2), jadQ
   enzyme: glucose-1-phosphate thymidylyltransferase [Actinoalloteichus caeruleus], encoded by novV (Q9L9E6)
   enzyme: dTDP-glucose pyrophosphorylase [Escherichia coli], encoded by rfbA (b2039); cofactors: Mg2+; inhibited by UDP-D-glucose (competitive), diphosphate, dTDP-β-L-rhamnose, dTDP-α-D-glucose; located in cytosol
   enzyme: glucose-1-phosphate thymidylyltransferase, gene not recorded
   enzyme: glucose-1-phosphate thymidylyltransferase [Streptomyces argillaceus], encoded by mtmD (Q194R4)
   enzyme: glucose-1-phosphate thymidylyltransferase [Streptomyces ravidus], encoded by ravd (D1H0J0)
   enzyme: glucose-1-phosphate thymidylyltransferase [Streptomyces fradiae], encoded by tylA1 (Q54143)
   enzyme: glucose-1-phosphate thymidylyltransferase [Streptomyces peucetius subsp. caesius], encoded by dnmL (C6K8M0)
   enzyme: glucose-1-phosphate thymidylyltransferase [Sulfolobus tokodaii], encoded by ST0452 (STK_04520); cofactors: Mg2+
   enzyme: glucose-1-phosphate thymidylyltransferase [Micromonospora megalomicea], encoded by megL
2. dTDP-α-D-glucose => H2O + dTDP-4-dehydro-6-deoxy-α-D-glucopyranose (EC 4.2.1.46; DTDPGLUCDEHYDRAT-RXN)
   enzyme: dTDP-glucose 4,6-dehydratase [Streptomyces sp. KCTC 0041BP], encoded by gerE (Q331R3); cofactors: NAD+
   enzyme: dTDP-glucose 4,6-dehydratase [Escherichia coli], encoded by rmlB (Q6E7F4)
   enzyme: dTDP-glucose 4,6-dehydratase [Aneurinibacillus thermoaerophilus], encoded by rmlB (Q6T1W2)
   enzyme: dTDP-glucose 4,6-dehydratase [Streptomyces venezuelae], encoded by desIV (Q9ZGH3), jadT (Q939Q5)
   enzyme: dTDP-glucose 4,6-dehydratase [Actinoalloteichus caeruleus], encoded by novT (Q9L9E8)
   enzyme: dTDP-glucose 4,6-dehydratase, gene not recorded
   enzyme: dTDP-glucose 4,6-dehydratase [Streptomyces fradiae], encoded by tylA2 (Q54144)
   enzyme: dTDP-glucose 4,6-dehydratase [Escherichia coli], encoded by rfbB (b2041); cofactors: NAD+; inhibited by R'C(R)SH, dTDP-6-deoxy-α-D-glucose (competitive); located in cytosol
   enzyme: dTDP-glucose 4,6-dehydratase [Streptomyces argillaceus], encoded by mtmE (Q194R3)
   enzyme: dTDP-D-glucose 4,6-dehydratase [Streptomyces peucetius subsp. caesius], encoded by dnmM (Q9R5L1); cofactors: NAD+
   enzyme: dTDP-glucose 4,6-dehydratase [Streptomyces ravidus], encoded by ravE (D1H0J1); cofactors: NAD+
   enzyme: dTDP-glucose 4,6-dehydratase [Streptomyces antibioticus], encoded by oleE (Q9RR28)
   enzyme: dTDP-glucose-4,6-dehydratase [Haloferax volcanii], encoded by agl12 (HVO_2059)
   enzyme: dTDP-glucose 4,6-dehydratase [Saccharopolyspora erythraea], encoded by gdh (Q54116); cofactors: NAD+; inhibited by dTTP (competitive), dTDP (competitive)
   enzyme: dTDP-glucose 4,6-dehydratase [Escherichia coli], encoded by rffG (b3788); cofactors: NAD+; located in cytosol
   enzyme: dTDP-glucose 4,6-dehydratase [Saccharopolyspora spinosa], encoded by gdh (Q93EK0); activated by NAD+
   enzyme: dTDP-glucose 4,6-dehydratase [Micromonospora megalomicea], encoded by megM
3. dTDP-4-dehydro-6-deoxy-α-D-glucopyranose => dTDP-2,6-dideoxy-D-glycero-hex-2-enos-4-ulose + H2O + H+ (RXN-12404)
   enzyme: dTDP-4-dehydro-6-deoxy-D-glucose 2,3-dehydratase [Streptomyces argillaceus], encoded by mtmV (Q194Q2)
   enzyme: dTDP-4-dehydro-6-deoxy-D-glucose 2,3-dehydratase [Saccharopolyspora spinosa], encoded by spnO (A8926_6443)
   enzyme: dTDP-4-dehydro-6-deoxy-D-glucose 2,3-dehydratase [Saccharopolyspora erythraea], encoded by eryBVI (A4F7N4)
   enzyme: dTDP-4-dehydro-6-deoxy-D-glucose 2,3-dehydratase [Amycolatopsis orientalis], encoded by evaA (O52793)
   enzyme: dTDP-4-dehydro-6-deoxy-D-glucose 2,3-dehydratase [Streptomyces antibioticus], encoded by oleV (Q9RR31)
   enzyme: dTDP-4-dehydro-6-deoxy-D-glucose 2,3-dehydratase [Micromonospora megalomicea], encoded by megBVI (Q9F841)
   enzyme: dTDP-4-dehydro-6-deoxy-D-glucose 2,3-dehydratase [Streptomyces venezuelae], encoded by jadO (Q9AL96)
4. dTDP-2,6-dideoxy-D-glycero-hex-2-enos-4-ulose + H+ => dTDP-3,4-didehydro-2,6-dideoxy-α-D-glucose (RXN-12943; spontaneous)
5. dTDP-3,4-didehydro-2,6-dideoxy-α-D-glucose + NADPH + H+ => dTDP-4-dehydro-2,6-dideoxy-α-D-threo-hexopyranose + NADP+ (EC 1.1.1.384; RXN-16262)
   enzyme: dTDP-3,4-didehydro-2,6-dideoxy-α-D-glucose reductase [Streptomyces venezuelae], encoded by jadP (Q939Q8)
   enzyme: dTDP-3,4-diketo-2,6-dideoxy-D-glucose 3-ketoreductase [Saccharopolyspora spinosa], encoded by spnN (Q9ALN5)
   enzyme: dTDP-2,6-dideoxy-D-glycero-hex-2-enos-4-ulose 3-ketoreductase [Streptomyces antibioticus], encoded by oleW (Q9RR32)
6. dTDP-4-dehydro-2,6-dideoxy-α-D-threo-hexopyranose => dTDP-4-dehydro-2,6-dideoxy-β-L-galactose (EC 5.1.3.-; RXN-12928)
   enzyme: dTDP-4-oxo-2,6-dideoxy-D-glucose 3,5-epimerase [Streptomyces antibioticus], encoded by oleL (Q9RR30)
7. dTDP-4-dehydro-2,6-dideoxy-β-L-galactose + NADPH + H+ => dTDP-L-olivose + NADP+ (EC 1.1.1.-; RXN-12929)
   enzyme: dTDP-4,6-dihydroxy-2-methyloxan-3-one 4-ketoreductase [Streptomyces antibioticus], encoded by oleU (Q9RR27)

Genes (43): rffH, gtt, agl11, oleS, rfbA, rmlA, gerD, desIII, novV, mtmD, ravd, tylA1, dnmL, ST0452, megL, jadQ, gerE, rmlB, desIV, novT, tylA2, rfbB, jadT, mtmE, dnmM, ravE, oleE, agl12, gdh, rffG, megM, mtmV, spnO, eryBVI, evaA, oleV, megBVI, jadO, jadP, spnN, oleW, oleL, oleU
